3-deoxy-D-manno-octulosonate biosynthesis in Shigella sonnei (strain Ss046)

Class: Carbohydrate biosynthesis

Sub-pathway: 3-deoxy-D-manno-octulosonate from D-ribulose 5-phosphate
Step 2 of 3: 2-dehydro-3-deoxyphosphooctonate aldolase, gene kdsA (SSON_1963), UniProt Q3Z0T2, EC 2.5.1.55
  D-arabinose 5-phosphate + phosphoenolpyruvate + H2O = 3-deoxy-alpha-D-manno-2-octulosonate-8-phosphate + phosphate [RHEA:14053]
  Location: Cytoplasm
  Evidence for the pathway: by sequence model
